Curated chemical-gene interactions, Comparative Toxicogenomics Database
Organism: Rattus norvegicus

The compound results in decreased activity of protein:
- Ptger1 (PMID 18297109)

Compound: L-335677 (MeSH C508709)
